Regulator: GAL11
Species: Saccharomyces cerevisiae S288C
Database: Saccharomyces Genome Database
Regulator gene: YOL051W, Gal11p

Targets (12):
- YBR062C, uncharacterized protein: microarray RNA expression level
- RPL41B (YDL133C-A), 60S ribosomal protein eL41 RPL41B: microarray RNA expression level
- RPL41A (YDL184C), 60S ribosomal protein eL41 RPL41A: microarray RNA expression level
- RPL35A (YDL191W), 60S ribosomal protein uL29 RPL35A: microarray RNA expression level
- SSS1 (YDR086C), translocon subunit SSS1: microarray RNA expression level
- BUD19 (YJL188C), Dubious open reading frame; unlikely to encode a functional protein, based on available experimental and comparative sequence data; not conserved in closely related Saccharomyces species; 88% of ORF overlaps the verified gene RPL39; diploid mutant displays a weak budding pattern phenotype in a systematic assay: microarray RNA expression level
- SAG1 (YJR004C), Sag1p: microarray RNA expression level
- YKL177W: microarray RNA expression level
- PTR2 (YKR093W), Ptr2p: microarray RNA expression level
- FRE1 (YLR214W), ferric/cupric-chelate reductase: microarray RNA expression level
- MET17 (YLR303W), bifunctional cysteine synthase/O-acetylhomoserine aminocarboxypropyltransferase MET17: microarray RNA expression level
- YMR193C-A: microarray RNA expression level
